# yeaA to ydjO operon

Organism: Bacillus subtilis 168
Source: SubtiWiki

Genes in order:
1. yeaA (BSU_06290): unknown
2. ydjP (BSU_06280): unknown
3. ydjO (BSU_06270): unknown

Sigma factor: sigE, sigW
